MNXR166344: reaction in the MetaNetX namespace

Reaction: N(6)-(2-hydroxyisobutanoyl)-L-lysyl-[protein] (MNXM1091189) + NAD(+) (MNXM8) + H2O (WATER) = L-lysyl-[protein] (MNXM1091310) + nicotinamide (MNXM216) + 2''-O-(2-hydroxyisobutanoyl)-ADP-D-ribose (MNXM747811)
Not balanced or not checked.

The same reaction in each source database:
- Rhea 24364: N(6)-(2-hydroxyisobutanoyl)-L-lysyl-[protein] + NAD(+) + H2O = 2''-O-(2-hydroxyisobutanoyl)-ADP-D-ribose + nicotinamide + L-lysyl-[protein]
